# ent-kaurene monooxygenase
EC 1.14.14.86
Class: Oxidoreductases > Acting on paired donors, with incorporation or reduction of molecular oxygen > With reduced flavin or flavoprotein as one donor, and incorporation of one atom of oxygen into the other donor
Systematic name: ent-kaur-16-ene,[reduced NADPH---hemoprotein reductase]:oxygen oxidoreductase (hydroxylating)
Also called: ent-kaurene oxidase (misleading)

## Reaction
  ent-kaur-16-ene + 3 [reduced NADPH---hemoprotein reductase] + 3 O2 = ent-kaur-16-en-19-oate + 3 [oxidized NADPH---hemoprotein reductase] + 4 H2O (overall reaction)
  (1a) ent-kaur-16-ene + [reduced NADPH---hemoprotein reductase] + O2 = ent-kaur-16-en-19-ol + [oxidized NADPH---hemoprotein reductase] + H2O
  (1b) ent-kaur-16-en-19-ol + [reduced NADPH---hemoprotein reductase] + O2 = ent-kaur-16-en-19-al + [oxidized NADPH---hemoprotein reductase] + 2 H2O
  (1c) ent-kaur-16-en-19-al + [reduced NADPH---hemoprotein reductase] + O2 = ent-kaur-16-en-19-oate + [oxidized NADPH---hemoprotein reductase] + H2O

## Reactions in KEGG
  ent-Kaurene + 3 [Reduced NADPH---hemoprotein reductase] + 3 Oxygen <=> Kaur-16-en-18-oic acid + 3 [Oxidized NADPH---hemoprotein reductase] + 4 H2O (R10066)
  ent-Kaurene + [Reduced NADPH---hemoprotein reductase] + Oxygen <=> Kaur-16-en-18-ol + [Oxidized NADPH---hemoprotein reductase] + H2O (R06291)
  Kaur-16-en-18-ol + [Reduced NADPH---hemoprotein reductase] + Oxygen <=> Kaur-16-en-18-al + [Oxidized NADPH---hemoprotein reductase] + 2 H2O (R06292)
  Kaur-16-en-18-al + [Reduced NADPH---hemoprotein reductase] + Oxygen <=> Kaur-16-en-18-oic acid + [Oxidized NADPH---hemoprotein reductase] + H2O (R06293)

## Substrates
  ent-kaur-16-ene; [reduced NADPH---hemoprotein reductase]; O2; ent-kaur-16-en-19-ol; ent-kaur-16-en-19-al

## Products
  ent-kaur-16-en-19-oate; [oxidized NADPH---hemoprotein reductase]; H2O; ent-kaur-16-en-19-ol; ent-kaur-16-en-19-al

## Pathways
  Diterpenoid biosynthesis (map00904)
  Metabolic pathways (map01100)
  Biosynthesis of secondary metabolites (map01110)

## Comment
  A cytochrome P-450 (heme thiolate) protein found in plants. Catalyses three successive oxidations of the 4-methyl group of ent-kaurene giving kaurenoic acid.

## Orthologs
  ent-kaurene oxidase (CYP503, K21292)
  ent-kaurene oxidase (GA3, CYP701, K04122): Arabidopsis GA3

## History
  EC 1.14.14.86 created 2002 as EC 1.14.13.78, transferred 2018 to EC 1.14.14.86

## References
  Ashman PJ et al. Characterization of ent-kaurene oxidase activity from Gibberella fujikuroi. Biochim Biophys Acta 1036:151-7 (1990) PMID:2223832
  Archer C et al. Purification of ent-kaurene oxidase from Gibberella fujikuroi and Cucurbita maxima. Biochem Soc Trans 20:218S (1992) PMID:1397591
  Helliwell CA et al. Arabidopsis ent-kaurene oxidase catalyzes three steps of gibberellin biosynthesis. Plant Physiol 119:507-10 (1999) PMID:9952446
